# Congenital asplenia
KEGG disease H01435
Category: Congenital malformation

Congenital asplenia is a rare developmental disorder that is characterized by the absence of a spleen at birth. The patients are prone to life-threatening bacterial infections. Isolated congenital asplenia has no other developmental defects. Mutations in the gene RPSA, which encodes ribosomal protein, cause more than half of the cases of isolated congenital asplenia. The mode of inheritance is usually autosomal dominant, though sporadic cases are also reported. Congenital asplenia often occurs in the context of a recognised malformation syndrome, called the Ivemark syndrome.

[Genes]
RPSA (ribosomal protein SA)
GDF1 (growth differentiation factor 1)

[Pathways]
Ribosome (hsa03010)
Cytokine-cytokine receptor interaction (hsa04060)

[Subgroups]
Isolated congenital asplenia
Asplenia syndrome
Ivemark syndrome

[Classification]
Human diseases in ICD-11 classification > 20 Developmental anomalies > Structural developmental anomalies primarily affecting one body system > Structural developmental anomalies of the liver, biliary tract, pancreas or spleen > LB22  Structural developmental anomalies of spleen

[Comment]
Please see also H00632 Heterotaxy.

[Cross-references]
ICD-11: LB22.0
MeSH: C563028 D059446
OMIM: 271400 208530

[References]
Bolze A et al. Ribosomal protein SA haploinsufficiency in humans with isolated congenital asplenia. Science 340:976-8 (2013) PMID:23579497 [RPSA]
Ahmed SA et al. Familial isolated congenital asplenia: case report and literature review. Eur J Pediatr 169:315-8 (2010) doi:10.1007/s00431-009-1030-0
Kaasinen E et al. Recessively inherited right atrial isomerism caused by mutations in growth/differentiation factor 1 (GDF1). Hum Mol Genet 19:2747-53 (2010) PMID:20413652 [GDF1]
